EC 2.7.1.31: glycerate 3-kinase (BRENDA)
Reaction: ATP + D-glycerate = ADP + 3-phospho-D-glycerate
Class: Transferases > Transferring phosphorus-containing groups > Phosphotransferases with an alcohol group as acceptor
Synonyms: AtGLYK, D-glycerate 3-kinase, D-glycerate kinase, D-glyceric acid kinase, GK, glycerate kinase 1, glycerate kinase 2, glycerate-3-kinase, Glyctk, GLYCTK1, GLYCTK2, GLYK, kinase, glycerate (phosphorylating), More, NosGLYK, OsGLYK, ScGLYK
BRENDA pathways: glycolate and glyoxylate degradation; serine metabolism
KEGG pathways: Biosynthesis of secondary metabolites; Glycerolipid metabolism; Glycine, serine and threonine metabolism; Glyoxylate and dicarboxylate metabolism
MetaCyc pathways: photorespiration I; photorespiration III

Thorner, J.W.; Paulus, H. Glycerol and glycerate kinases (1973), The Enzymes,3rd ed. (Boyer,P. D. ,ed. ), 8, 487-508.
Organisms: Escherichia coli
Protein: Crook's strain, ATCC 8739
Natural substrates and products: ATP + glycerate -> ADP + 3-phospho-(R)-glycerate
Substrates and products: ATP + (R)-glycerate -> ADP + 3-phospho-(R)-glycerate
Metals and ions: K+ (stimulation); Mg2+ (required); divalent cation required
Inhibitors (-): EDTA
kcat: 350 s-1 for D-glycerate
pH optimum: 7-7.5

Ichihara, A.; Greenberg, D.M. Studies on the purification and properties of D-glyceric acid kinase of liver (1957), J. Biol. Chem., 225, 949-958.
Organisms: Bos taurus, Equus caballus, Rattus norvegicus
Substrates and products: ATP + (R)-glycerate -> ADP + 3-phospho-(R)-glycerate [Rattus norvegicus, Bos taurus, Equus caballus]
Metals and ions: Co2+ (no stimulatory effect) [Rattus norvegicus, Bos taurus, Equus caballus]; Mg2+ (required) [Rattus norvegicus, Bos taurus, Equus caballus]; Mg2+ (Km: 0.164 mM) [Rattus norvegicus, Bos taurus, Equus caballus]; Mn2+ (no stimulatory effect) [Rattus norvegicus, Bos taurus, Equus caballus]; no stimulatory effect by Zn2+ and Cu2+ [Rattus norvegicus, Bos taurus, Equus caballus]; Ni2+ (no stimulatory effect) [Rattus norvegicus, Bos taurus, Equus caballus]
Inhibitors (-): EDTA [Bos taurus, Equus caballus, Rattus norvegicus]; not: arsenite [Bos taurus, Equus caballus, Rattus norvegicus]; p-chloromercuribenzoate (not) [Bos taurus, Equus caballus, Rattus norvegicus]
Source tissue: liver [Rattus norvegicus, Bos taurus, Equus caballus]
pH optimum: 7.4-7.7 [Rattus norvegicus, Bos taurus, Equus caballus]
pH range: 5.2-8.2 (pH 5.2: about 30% of maximum activity, pH 8.2: about 90% of maximum activity) [Rattus norvegicus, Bos taurus, Equus caballus]
Temperature optimum: 37 °C (assay at) [Rattus norvegicus, Bos taurus, Equus caballus]

Doughty, C.C.; Hayashi, J.A.; Guenther, H.L. Purification and properties of D-glycerate 3-kinase from Escherichia coli (1966), J. Biol. Chem., 241, 568-572.
Organisms: Escherichia coli
Protein: Crook's strain, ATCC 8739
Substrates and products: ATP + (R)-glycerate -> ADP + 3-phospho-(R)-glycerate
Metals and ions: Ca2+ (divalent cation requirement satisfied by 0.1 M Mg2+ or Co2+ and partially satisfied by Mn2+, Fe2+ or Ca2+); Co2+ (divalent cation requirement satisfied by 0.1 M Mg2+ or Co2+ and partially satisfied by Mn2+, Fe2+ or Ca2+); Fe2+ (divalent cation requirement satisfied by 0.1 M Mg2+ or Co2+ and partially satisfied by Mn2+, Fe2+ or Ca2+); Mg2+ (divalent cation requirement satisfied by 0.1 M Mg2+ or Co2+ and partially satisfied by Mn2+, Fe2+ or Ca2+); Mn2+ (divalent cation requirement satisfied by 0.1 M Mg2+ or Co2+ and partially satisfied by Mn2+, Fe2+ or Ca2+)
Inhibitors (-): EDTA; iodoacetate; 60% inhibition by antisera prepared in rabbits against crude extracts of glycerate-grown cells; not: NaF; p-hydroxymercuribenzoate
Specific activity: 210 µmol/min/mg (pH 7.4)
pH optimum: 7-7.5
pH stability: 7 (stable); 10 (stable below)
Storage: -40°C, stable for more than 2 years; 4°C, highly purified crystalline enzyme, 45% ethanol, stable for several weeks

Doughty, C.C.; Hayashi, J.A. D-glycerate 3-kinase from Escherichia coli (1975), Methods Enzymol., 42, 124-127.
Organisms: Escherichia coli
Protein: Crook's strain, ATCC 8739
Substrates and products: ATP + (R)-glycerate -> ADP + 3-phospho-(R)-glycerate
Metals and ions: Ca2+ (divalent cation requirement satisfied by 0.1 M Mg2+ or Co2+ and partially satisfied by Mn2+, Fe2+ or Ca2+); Co2+ (divalent cation requirement satisfied by 0.1 M Mg2+ or Co2+ and partially satisfied by Mn2+, Fe2+ or Ca2+); Fe2+ (divalent cation requirement satisfied by 0.1 M Mg2+ or Co2+ and partially satisfied by Mn2+, Fe2+ or Ca2+); Mg2+ (divalent cation requirement satisfied by 0.1 M Mg2+ or Co2+ and partially satisfied by Mn2+, Fe2+ or Ca2+); Mn2+ (divalent cation requirement satisfied by 0.1 M Mg2+ or Co2+ and partially satisfied by Mn2+, Fe2+ or Ca2+)
Inhibitors (-): EDTA
Specific activity: 210 µmol/min/mg (pH 7.4)
pH optimum: 7-7.5
pH stability: 7 (stable); 10 (stable below)
Storage: -40°C, stable for more than 2 years; 4°C, highly purified crystalline enzyme, 45% ethanol, stable for several weeks

Saharan, M.M.R.; Singh, R. Partial purification and characterization of glycerate kinase from immature pods of Brassica campestris (1993), Plant Physiol. Biochem., 31, 559-566.
Organisms: Brassica rapa subsp. oleifera
Reaction and mechanism: ATP + D-glycerate = ADP + 3-phospho-D-glycerate (sequential binding of substrates)
Substrates and products: ATP + (R)-glycerate -> ADP + 3-phospho-(R)-glycerate
Metals and ions: Mg2+ (absolute requirement for Mg2+)
Inhibitors (-): diphosphate; fructose 6-phosphate (weak); glucose 1-phosphate (weak); glucose 6-phosphate (weak); glycolate; pyruvate (noncompetitive to glycerate, competitive to ATP); ribose 5-phosphate
KM: 0.13 mM for ATP; 0.17 mM for D-glycerate
Source tissue: pod (immature)
Subunits: monomer (1 * 45000)
Molecular weight: 45000 Da
pH optimum: 8.2
Storage: 4°C, quite stable

Chaguturu, R. Glycerate kinase from spinach leaves: partial purification, characterization and subcellular location (1985), Physiol. Plant., 63, 19-24.
Organisms: Spinacia oleracea
Natural substrates and products: ATP + glycerate -> ADP + 3-phospho-(R)-glycerate (coupling of photosynthetic and photorespiratory pathway)
Substrates and products: ATP + (R)-glycerate -> ADP + 3-phospho-(R)-glycerate (no absolute stereospecificity, affinity for D-isomer is 15-fold greater than for L-isomer)
Metals and ions: Mg2+ (absolute requirement for Mg2+)
Localisation: chloroplast (stroma, exclusively)
Source tissue: leaf
pH optimum: 7.5-9
Purification: partial

Kleczkowski, L.A.; Randall, D.D. Purification and partial characterization of spinach leaf glycerate kinase (1983), FEBS Lett., 158, 313-316.
Organisms: Spinacia oleracea
Substrates and products: ATP + (R)-glycerate -> ADP + 3-phospho-(R)-glycerate (specific for D-isomer)
KM: 0.285 mM for D-glycerate (25°C, pH 7.8)
Source tissue: leaf
Subunits: monomer (1 * 39500, SDS-PAGE)
Molecular weight: 39500 Da (1 * 39500, SDS-PAGE); 40000 Da (gel filtration)
pH optimum: 6.5-8.5
Temperature optimum: 25 °C (assay at)
Storage: purified enzyme totally unstable after overnight storage in a freezer unless bovine serum albumin, 3 mg/ml, is added

Schmitt, M.R.; Edwards, G.E. Glycerate kinase from leaves of C3 plants (1983), Arch. Biochem. Biophys., 224, 332-341.
Organisms: Avena sativa, Hordeum vulgare, Pisum sativum, Secale cereale
Substrates and products: ATP + (R)-glycerate -> ADP + 3-phospho-(R)-glycerate [Hordeum vulgare, Pisum sativum, Avena sativa, Secale cereale]; GTP + (R)-glycerate -> GDP + 3-phospho-(R)-glycerate [Hordeum vulgare, Pisum sativum, Avena sativa]; GTP + (R)-glycerate -> GDP + 3-phospho-(R)-glycerate (less effective than ATP) [Secale cereale]; UTP + (R)-glycerate -> UDP + 3-phospho-(R)-glycerate (less effective than ATP) [Hordeum vulgare, Pisum sativum, Avena sativa, Secale cereale]
Metals and ions: Ca2+ (can replace Mg2+) [Hordeum vulgare, Pisum sativum, Avena sativa, Secale cereale]; Co2+ (can replace Mg2+) [Hordeum vulgare, Pisum sativum, Avena sativa, Secale cereale]; Mg2+ (required) [Hordeum vulgare, Pisum sativum, Avena sativa, Secale cereale]; Mn2+ (can replace Mg2+) [Hordeum vulgare, Pisum sativum, Avena sativa, Secale cereale]; Sr2+ (can replace Mg2+) [Hordeum vulgare, Pisum sativum, Avena sativa, Secale cereale]
Localisation: chloroplast [Hordeum vulgare, Pisum sativum, Avena sativa, Secale cereale]
Source tissue: leaf [Hordeum vulgare, Pisum sativum, Avena sativa, Secale cereale]
Molecular weight: 41000 Da (gel filtration) [Hordeum vulgare, Pisum sativum, Avena sativa, Secale cereale]
pH optimum: 8.6 [Hordeum vulgare, Pisum sativum, Avena sativa, Secale cereale]
Purification: partial [Hordeum vulgare, Pisum sativum, Avena sativa, Secale cereale]

Kleczkowski, L.A.; Randall, D.D.; Zahler, W.L. The substrate specificity, kinetics, and mechanism of glycerate-3-kinase from spinach leaves (1985), Arch. Biochem. Biophys., 236, 185-194.
Organisms: Spinacia oleracea
Reaction and mechanism: ATP + D-glycerate = ADP + 3-phospho-D-glycerate (sequential random mechanism)
Substrates and products: ATP + (R)-glycerate -> ADP + 3-phospho-(R)-glycerate (specific for D-isomer); ATP + (R)-glycerate -> ADP + 3-phospho-(R)-glycerate (equilibrium constant is 303); GTP + (R)-glycerate -> GDP + 3-phospho-(R)-glycerate (at 42% of the activity with ATP); UTP + (R)-glycerate -> UDP + 3-phospho-(R)-glycerate (at 57% of the activity with ATP)
Metals and ions: Mg2+ (forms a complex with ATP); Mn2+ (forms a complex with ATP)
Inhibitors (-): 3-phosphoglycerate; Ribulose 1,5-bisphosphate
KM: 0.21 mM for ATP (25°C); 0.25 mM for D-glycerate (25°C)
kcat: 200 s-1 for D-glycerate
Source tissue: leaf
Temperature optimum: 25 °C (assay at)

Kleczkowski, L.A.; Randall, D.D. Substrate stereospecificity of leaf glycerate kinase from C3 and C4 plants (1988), Phytochemistry, 27, 1269-1273.
Organisms: Spinacia oleracea, Zea mays
Substrates and products: ATP + (R)-glycerate -> ADP + 3-phospho-(R)-glycerate (apparent rates of glycerate kinase with commercial L-glycerate results from a small contamination of this compound by the D-stereoisomer) [Spinacia oleracea, Zea mays]
Source tissue: leaf [Spinacia oleracea, Zea mays]

Kleczkowski, L.A.; Randall, D.D. Purification and characterization of D-glycerate 3-kinase from maize leaves (1988), Planta, 173, 221-229.
Organisms: Zea mays
Substrates and products: ATP + (R)-glycerate -> ADP + 3-phospho-(R)-glycerate
Inhibitors (-): 3-phosphoglycerate; Fructose bisphosphates; pyruvate
KM: 0.11 mM for D-glycerate (pH 7.8, 25°C); 0.25 mM for ATP (pH 7.8, 25°C)
Specific activity: 68 µmol/min/mg
Source tissue: leaf
Subunits: monomer (1 * 44000, SDS-PAGE)
Molecular weight: 44000 Da (1 * 44000, SDS-PAGE); 47000 Da (gel filtration)
pH optimum: 6.8-8.5
Stability: highly reducing conditions stabilize
Storage: 0-4°C, 100 mM 2-mercaptoethanol, stable for at least 3 weeks

Boldt, R.; Edner, C.; Kolukisaoglu, U.; Hagemann, M.; Weckwerth, W.; Wienkoop, S.; Morgenthal, K.; Bauwe, H. D-Glycerate 3-kinase, the last unknown enzyme in the photorespiratory cycle in Arabidopsis, belongs to a novel kinase family (2005), Plant Cell, 17, 2413-2420.
Organisms: Arabidopsis thaliana, Saccharomyces cerevisiae
Protein: single-copy gene [Arabidopsis thaliana]
Natural substrates and products: ATP + D-glycerate -> ADP + 3-phospho-D-glycerate (concluding reaction of the photorespiratory C2 cycle essential for living in oxygenic atmosphere, overview) [Saccharomyces cerevisiae]; ATP + D-glycerate -> ADP + 3-phospho-D-glycerate (concluding reaction of the photorespiratory C2 cycle essential for plants to live in oxygenic atmosphere, overview) [Arabidopsis thaliana]
Substrates and products: ATP + D-glycerate -> ADP + 3-phospho-D-glycerate [Saccharomyces cerevisiae]; ATP + D-glycerate -> ADP + 3-phospho-D-glycerate (the enzyme contains an ATP/GTP binding site motif A, a P-loop, domain) [Arabidopsis thaliana]; no activity with uridine and ribulose 5-phosphate [Saccharomyces cerevisiae, Arabidopsis thaliana]
Inhibitors (-): ammonium sulfate (inhibits at high concentrations) [Arabidopsis thaliana]
Specific activity: 21.3 µmol/min/mg (purified recombinant enzyme) [Saccharomyces cerevisiae]; 27.9 µmol/min/mg (purified recombinant enzyme) [Arabidopsis thaliana]; 54.6 µmol/min/mg (purified native enzyme) [Arabidopsis thaliana]
Source tissue: leaf [Arabidopsis thaliana]
Variants: construction of inactive T-DNA insertion knockout mutants, which are not viable in normal air, but grow under elevated CO2 concentration, and show high accumulation of glycerate, overview [Arabidopsis thaliana]
Subunits: x * 39000, native enzyme, SDS-PAGE [Arabidopsis thaliana]
Molecular weight: 39000 Da (x * 39000, native enzyme, SDS-PAGE) [Arabidopsis thaliana]
Cloning: functional expression of His-tagged enzyme in Escherichia coli strain BL21, phylogenetic analysis [Saccharomyces cerevisiae]; single-copy gene, partial DNA and amino acid sequence determination and analysis, functional expression of His-tagged enzyme in Escherichia coli strain BL21, phylogenetic analysis [Arabidopsis thaliana]
Purification: native enzyme 867fold from leaves by hydrophobic interaction, anion exchange, and 2 steps affinity chromatography, recombinant His-tagged enzyme from Escherichia coli strain BL21 by nickel affinity chromatography [Arabidopsis thaliana]; recombinant His-tagged enzyme from Escherichia coli strain BL21 to homogeneity by nickel affinity chromatography [Saccharomyces cerevisiae]
Names used: D-glycerate kinase [Saccharomyces cerevisiae, Arabidopsis thaliana]; GLYK [Saccharomyces cerevisiae, Arabidopsis thaliana]; the enzyme belongs to the glycerate kinase family of enzymes [Saccharomyces cerevisiae, Arabidopsis thaliana]

Guo, J.H.; Hexige, S.; Chen, L.; Zhou, G.J.; Wang, X.; Jiang, J.M.; Kong, Y.H.; Ji, G.Q.; Wu, C.Q.; Zhao, S.Y.; Yu, L. Isolation and characterization of the human D-glyceric acidemia related glycerate kinase gene GLYCTK1 and its alternatively splicing variant GLYCTK2 (2006), DNA Seq., 17, 1-7.
Organisms: Homo sapiens, Mus musculus
Protein: GLYCTK (Q8IVS8) [Homo sapiens]
Localisation: cytosol [Mus musculus, Homo sapiens]; mitochondrion [Homo sapiens]
Source tissue: bile duct epithelium [Mus musculus]; bladder [Homo sapiens]; bone marrow [Homo sapiens]; brain [Homo sapiens]; cerebellum [Mus musculus]; colon [Homo sapiens]; granule cell [Mus musculus]; heart [Homo sapiens]; hepatocyte [Mus musculus]; hippocampus [Mus musculus]; kidney [Homo sapiens]; liver [Homo sapiens]; lung [Homo sapiens]; muscle [Mus musculus, Homo sapiens]; ovary [Homo sapiens]; placenta [Homo sapiens]; prostate gland [Homo sapiens]; Purkinje cell [Mus musculus]; renal cortex [Mus musculus]; spleen [Homo sapiens]; stomach [Homo sapiens]; testis [Homo sapiens]; thymus [Homo sapiens]; uterus [Homo sapiens]
Cloning: expressed in Escherichia coli strain D5alpha [Mus musculus, Homo sapiens]
Names used: glycerate kinase 1 [Homo sapiens]; glycerate kinase 2 [Homo sapiens]; Glyctk [Mus musculus, Homo sapiens]; GLYCTK1 [Homo sapiens]; GLYCTK2 [Homo sapiens]

Bartsch, O.; Hagemann, M.; Bauwe, H. Only plant-type (GLYK) glycerate kinases produce d-glycerate 3-phosphate (2008), FEBS Lett., 582, 3025-3028.
Organisms: Arabidopsis thaliana, Nostoc sp. PCC 7120 = FACHB-418, Oryza sativa, Saccharomyces cerevisiae
Protein: GLYK (Q944I4) [Arabidopsis thaliana]; TDA10 (P42938) [Saccharomyces cerevisiae]
Substrates and products: ATP + D-glycerate -> ADP + 3-phosphoglycerate [Oryza sativa, Nostoc sp. PCC 7120 = FACHB-418, Saccharomyces cerevisiae, Arabidopsis thaliana]
KM: 0.104 mM for D-glycerate [Nostoc sp. PCC 7120 = FACHB-418]; 0.206 mM for ATP [Nostoc sp. PCC 7120 = FACHB-418]; 0.208 mM for D-glycerate [Saccharomyces cerevisiae]; 0.266 mM for D-glycerate [Arabidopsis thaliana]; 0.45 mM for D-glycerate [Oryza sativa]; 0.812 mM for ATP [Oryza sativa]; 0.834 mM for ATP [Arabidopsis thaliana]; 0.89 mM for ATP [Saccharomyces cerevisiae]
Names used: AtGLYK [Arabidopsis thaliana]; NosGLYK [Nostoc sp. PCC 7120 = FACHB-418]; OsGLYK [Oryza sativa]; ScGLYK [Saccharomyces cerevisiae]

Bartsch, O.; Mikkat, S.; Hagemann, M.; Bauwe, H. An autoinhibitory domain confers redox regulation to maize glycerate kinase (2010), Plant Physiol., 153, 832-840.
Organisms: Zea mays
Substrates and products: ATP + D-glycerate -> ADP + 3-phospho-D-glycerate
Activators (+): dithiothreitol (10 mM dithiothreitol activates the enzyme activity about 4fold (but relatively slow)); reduced thioredoxin (about 3fold activation within 40 min)
KM: 0.358 mM for D-glycerate (oxidized recombinant enzyme, pH and temperature not specified in the publication); 0.399 mM for D-glycerate (reduced recombinant enzyme, pH and temperature not specified in the publication); 0.839 mM for ATP (oxidized recombinant enzyme, pH and temperature not specified in the publication); 707 mM for ATP (reduced recombinant enzyme, pH and temperature not specified in the publication)
Function: malfunction (glycerate 3-kinase is the terminal enzyme of the photorespiratory cycle)
Expression: up-regulated (enzyme activity is upregulated 10 min after light exposure following 4 h of dark adaptation of leaves)
Source tissue: leaf
Cloning: expressed in Escherichia coli Top10 cells
Names used: GLYK

Zelcbuch, L.; Razo-Mejia, M.; Herz, E.; Yahav, S.; Antonovsky, N.; Kroytoro, H.; Milo, R.; Bar-Even, A. An in vivo metabolic approach for deciphering the product specificity of glycerate kinase proves that both E. colis glycerate kinases generate 2-phosphoglycerate (2015), PLoS ONE, 10, e0122957.
Organisms: Arabidopsis thaliana, no activity in Escherichia coli
Natural substrates and products: ATP + D-glycerate -> ADP + 3-phospho-D-glycerate [Arabidopsis thaliana]
Names used: glycerate kinase [Arabidopsis thaliana]; GLYK [Arabidopsis thaliana]

Swanson, M.A.; Garcia, S.M.; Spector, E.; Kronquist, K.; Creadon-Swindell, G.; Walter, M.; Christensen, E.; Van Hove, J.L.K.; Sass, J.O. D-Glyceric aciduria does not cause nonketotic hyperglycinemia a historic co-occurrence (2017), Mol. Genet. Metab., 121, 80-82 .
Organisms: Homo sapiens
Protein: GLYCTK (Q8IVS8)
Natural substrates and products: ATP + D-glycerate -> ADP + phospho-D-glycerate
Substrates and products: ATP + D-glycerate -> ADP + phospho-D-glycerate (the position of phosphorylation on D-glycerate is not specified in the publication, cf. EC 2.7.1.165)
Metals and ions: Mg2+ (required)
Function: malfunction (a mutation in the GLYCTK gene encoding D-glycerate kinase causes glyceric aciduria. D-glyceric aciduria causes a blockage to the glycine cleavage enzyme system (GCS). The mutation S117L, a homozygous missense mutation in aminomethyltransferase (AMT, EC 2.1.2.10), causes nonketotic hyperglycinemia (NKH), but no evidence is found that D-glyceric aciduria would cause nonketotic hyperglycinemia (NKH) as a secondary phenomenon. The AMT p.Arg320His mutation is included as the most common AMT mutation observed in NKH patients and when homozygous, is always observed in a severe phenotype)
Variants: F483S (naturally occuring mutation, the homozygous mutation c.1448delT, p.Phe483SerfsX2 in the GLYCTK gene causes D-glyceric aciduria, but is not involved in nonketotic hyperglycinemia (NKH) as a secondary phenomenon, the latter is caused by mutations in the AMT gene (EC 2.1.2.10), also harbored by the patient)
Cloning: gene GLYCTK, located on chromosome 3p21.1, DNA and amino acid sequence determination and analysis. The AMT gene is located on chromosome 3p21.3 and the GLYCTK gene on 3p21.1. The possibility of a microdeletion is considered given the homozygosity for a mutation in both genes in a non-consanguineous family, but a comparative microarray does not identify a copy number variation in any exon of either gene
Names used: D-glycerate kinase; GLYCTK gene; cf. EC 2.7.1.165